EC 2.7.11.1: non-specific serine/threonine protein kinase (BRENDA) (part 26 of 28)

Protein in Aquifex aeolicus: stpK (O66844) [Purcarea 2008]
Substrates and products in Aquifex aeolicus: ATP + AaSTPK -> ADP + phosphorylated-AaSTPK (enzyme is autophosphorylated on a threonine residue) [Purcarea 2008]; ATP + CPS.A subunit -> ADP + phosphorylated-CPS.A subunit (AaSTPK also phosphorylates one threonine residue on the carbamoyl phosphate synthetase, CPS.A subunit) [Purcarea 2008]; GTP + AaSTPK -> GDP + phosphorylated-AaSTPK (enzyme is autophosphorylated on a threonine residue) [Purcarea 2008]; GTP + CPS.A subunit -> GDP + phosphorylated-CPS.A subunit [Purcarea 2008]
Cofactors in Aquifex aeolicus: MgATP2- (preferred substrate) [Purcarea 2008]; MnATP2- [Purcarea 2008]; MnGTP2- [Purcarea 2008]
KM in Aquifex aeolicus: 0.46 mM for GTP (autophosphorylation) [Purcarea 2008]; 0.64 mM for ATP (autophosphorylation) [Purcarea 2008]
kcat in Aquifex aeolicus: 0.00006 s-1 for GTP (autophosphorylation) [Purcarea 2008]; 0.00016 s-1 for ATP (autophosphorylation) [Purcarea 2008]
Post-translational modification in Aquifex aeolicus: phosphoprotein (enzyme is autophosphorylated on a threonine residue) [Purcarea 2008]
Subunits in Aquifex aeolicus: monomer (gel filtration) [Purcarea 2008]
Molecular weight in Aquifex aeolicus: 34000 Da (SDS-PAGE) [Purcarea 2008]
pH optimum in Aquifex aeolicus: 6.8 (assay at) [Purcarea 2008]
Temperature optimum in Aquifex aeolicus: 50 °C (assay at) [Purcarea 2008]
Cloning in Aquifex aeolicus: expressed in Escherichia coli as a His-tagged fusion protein [Purcarea 2008]
Purification in Aquifex aeolicus: using Ni2+-affinity chromatography [Purcarea 2008]
Names used in Aquifex aeolicus: AaSTPK [Purcarea 2008]; serine-threonine kinase [Purcarea 2008]

Protein in Oryctolagus cuniculus: STK17A (Q9GM70) [Kojima 2001a]; CSNK2A1 (P33674) (alpha-chain) [Gupta 1993]; PAK2 (Q29502) [Jakobi 1996]; studied in [Zajac 1984]
Natural substrates and products in Oryctolagus cuniculus: kinase-related apoptosis-inducing protein kinase 1 may play an important role in the core apoptosis program in osteoclast [Kojima 2001a]
Substrates and products in Oryctolagus cuniculus: ATP + protamine -> ADP + O-phosphoprotamine (phosphorylates serine) [Zajac 1984]; ATP + protamine -> ADP + O-phosphoprotamine (no substrates are acidic proteins, e.g. casein, phosvitin) [Zajac 1984]
Metals and ions in Oryctolagus cuniculus: Mg2+ (activation) [Zajac 1984]; Mg2+ (10 mM) [Zajac 1984]
Activators (+) in Oryctolagus cuniculus: 3',5'-AMP (not) [Zajac 1984]; DTT (activation) [Zajac 1984]
Source tissue in Oryctolagus cuniculus: osteoclast (cultured on ivory) [Kojima 2001a]; muscle (vascular smooth muscle cells) [Gupta 1993]; brain [Zajac 1984]
pH optimum in Oryctolagus cuniculus: 8 [Zajac 1984]
Cloning in Oryctolagus cuniculus: alpha and beta subunit [Gupta 1993]
Names used in Oryctolagus cuniculus: kinase-related apoptosis-inducing protein kinase 1 [Kojima 2001a]; rDRAK1 [Kojima 2001a]; serine/threonine kinase 17A [Kojima 2001a]; serine/threonine-protein kinase PAK 2 [Jakobi 1996]

Protein in Myxococcus xanthus: pkn2 (P54736) [Udo 1995]; pkn5 (P54737), pkn6 (P54738) [Zhang 1996b]
Natural substrates and products in Myxococcus xanthus: ATP + a protein -> ADP + a phosphoprotein (the enzyme blocks the secretion of beta-lactamase by phosphorylation) [Udo 1995]; ATP + a protein -> ADP + a phosphoprotein (Pkn5 negatively regulates Myxococcus xanthus development) [Zhang 1996b]; ATP + a protein -> ADP + a phosphoprotein (expressed constitutively throughout the life cycle, with slight increases at an early stage of development) [Zhang 1996b]; ATP + a protein -> ADP + a phosphoprotein (Pkn6 may be a transmembrane sensor of external signals for development) [Zhang 1996b]
Substrates and products in Myxococcus xanthus: ATP + TEM-beta-lactamase -> ADP + phosphorylated TEM-beta-lactamase (the enzyme is phosphorylated only at Thr residues, shifting its apparent molecular mass from 29000 Da to 44000 Da. The phosphorylated beta-lactamase is unable to be secreted into the periplasmic space and localized in the cytoplasmic and membrane fractions) [Udo 1995]; ATP + a protein -> ADP + a phosphoprotein (Pkn5 is autophosphorylated only at Ser) [Zhang 1996b]; ATP + a protein -> ADP + a phosphoprotein (Pkn6 is autophosphorylated both at Ser and Thr) [Zhang 1996b]
Localisation in Myxococcus xanthus: membrane (Pkn2 is a transmembrane protein with the kinase domain in the cytoplasm and the 207-residue carboxy-terminal domain outside the cytoplasmic membrane) [Udo 1995]; cytoplasm [Zhang 1996b]; membrane (the Pkn6-PhoA fusion protein in Escherichia coli has a single transmembrane domain with the N-terminal domain in the cytoplasm and the C-terminal domain outside the cytoplasmic membrane) [Zhang 1996b]
Post-translational modification in Myxococcus xanthus: phosphoprotein (phosphorylated at both Ser and Thr residues) [Udo 1995]; phosphoprotein (autophosphorylation only at Ser) [Zhang 1996b]
Cloning in Myxococcus xanthus: expression in Escherichia coli under a T7 promoter [Udo 1995]; expression in Escherichia coli [Zhang 1996b]; Pkn6-PhoA fusion protein expressed in Escherichia coli [Zhang 1996b]
Names used in Myxococcus xanthus: serine/threonine-protein kinase pkn2 [Udo 1995]; serine/threonine-protein kinase pkn5 [Zhang 1996b]; serine/threonine-protein kinase pkn6 [Zhang 1996b]

Protein in Sus scrofa: studied in [Tirard 1978]; PRKAA2 (Q28948) [Chen 2018]
Substrates and products in Sus scrofa: ATP + histone IIA -> ? (poor substrate for cAMP-independent protamine kinase) [Tirard 1978]; ATP + protamine -> ADP + O-phosphoprotamine [Tirard 1978]
Metals and ions in Sus scrofa: Mg2+ (requirement) [Tirard 1978]
Activators (+) in Sus scrofa: 3',5'-AMP (i.e. cAMP, activation (cAMP-dependent kinase)) [Tirard 1978]
Function in Sus scrofa: malfunction (silencing of phospho-AMP-activated protein kinase (AMPKalpha2) abolishes arginine-induced upregulation of slow myosin heavy chain (MyHC I)) [Chen 2018]; physiological function (the phospho-AMP-activated protein kinase (AMPK) signaling pathway is involved in arginine-induced slow myosin heavy chain (MyHC I) expression in porcine skeletal muscle satellite cells) [Chen 2018]
Localisation in Sus scrofa: cytosol [Tirard 1978]; soluble [Tirard 1978]
Source tissue in Sus scrofa: thyroid gland [Tirard 1978]; satellite cell [Chen 2018]; skeletal muscle [Chen 2018]
Molecular weight in Sus scrofa: molecular weights of several cAMP-dependent protamine kinases [Tirard 1978]; 81000 Da (cAMP-independent protamine kinase, gel filtration) [Tirard 1978]
Temperature optimum in Sus scrofa: 30 °C (assay at) [Tirard 1978]; 33 °C (assay at with histone as substrate) [Tirard 1978]
Purification in Sus scrofa: partial, several cAMP-dependent protamine and histone phosphorylating activities [Tirard 1978]
Names used in Sus scrofa: AMPKalpha2 [Chen 2018]; phospho-AMP-activated protein kinase [Chen 2018]

Protein in Listeria monocytogenes: two eukaryotic-type Ser/Thr-kinases encoded by lmo1820 and lmo0618 [Lima 2011]
Substrates and products in Listeria monocytogenes: ATP + myelin basic protein -> ADP + phosphorylated myelin basic protein [Lima 2011]; PrkA is able to autophosphorylate specific Thr residues within its activation loop sequence [Lima 2011]
Cofactors in Listeria monocytogenes: ATP [Lima 2011]
Metals and ions in Listeria monocytogenes: Mn2+ (required) [Lima 2011]
Function in Listeria monocytogenes: the C-terminal domain sequence of PrkA shows the presence of several copies of extracellular PASTA domains, i.e. penicillin-binding protein and Ser/Thr kinase associate, a wel conserved intracellular kinase domain, and a N-terminal region (residues 1-338), which is orientated toward the cytoplasm [Lima 2011]; physiological function (PrkA probably is involved in the regulation of a variety of fundamental biological processes, functional classification of the PrkAc putative interactors, overview) [Lima 2011]
Localisation in Listeria monocytogenes: membrane (a pattern of basic residues is followed by a predicted transmembrane domain suggesting that the N-terminal region (residues 1-338) is orientated toward the cytoplasm) [Lima 2011]
Post-translational modification in Listeria monocytogenes: phosphoprotein (PrkA is able to autophosphorylate specificly the residues Thr171, Thr174, and Thr176 within the sequence 160-183 of the PrkA activation loop, mass spectrometry analysis of tryptic peptides, overview) [Lima 2011]
Subunits in Listeria monocytogenes: x * 72000, about, sequence calculation of the full-length enzyme, x * 39000-43000, several forms of the isolated recombinant His6-tagged catalytic domain, SDS-PAGE [Lima 2011]; the C-terminal domain sequence of PrkA shows the presence of several copies of PASTA domains, i.e. penicillin-binding protein and Ser/Thr kinase associate [Lima 2011]
Molecular weight in Listeria monocytogenes: 72000 Da (x * 72000, about, sequence calculation of the full-length enzyme, x * 39000-43000, several forms of the isolated recombinant His6-tagged catalytic domain, SDS-PAGE) [Lima 2011]
pH optimum in Listeria monocytogenes: 7 (assay at) [Lima 2011]
Temperature optimum in Listeria monocytogenes: 37 °C (assay at) [Lima 2011]
pI in Listeria monocytogenes: 4.99 (PrkA, sequence calculation) [Lima 2011]
Cloning in Listeria monocytogenes: gene lmo1820, encodes PrkA, expression of His6-tagged PrkA catalytic domain in Escherichia coli strain M15 [Lima 2011]
Purification in Listeria monocytogenes: recombinant His6-tagged PrkA catalytic domain from Escherichia coli strain M15 by nickel affinity chromatography [Lima 2011]
Names used in Listeria monocytogenes: PrkA [Lima 2011]; serine/threonine protein kinase [Lima 2011]; StpK [Lima 2011]

Protein in Asteroidea: at least 3 different isozymes PKNalpha/PKN-1/PAK-1, PKNbeta, and PRK2/PKNgamma/PAK-2 [Mukai 2003]
Reaction and mechanism in Asteroidea: ATP + a [protein]-(L-serine/L-threonine) = ADP + a [protein]-(L-serine/L-threonine) phosphate (catalytic mechanism and regulation of PKN) [Mukai 2003]
Natural substrates and products in Asteroidea: regulation mechanism and biological function of PKN [Mukai 2003]
Substrates and products in Asteroidea: enzyme performs autophosphorylation, PKN binds several associated proteins via its ACC domain [Mukai 2003]
Cofactors in Asteroidea: ATP [Mukai 2003]
Activators (+) in Asteroidea: arachidonic acid (activates in vitro, binds at the autoinhibitory site at the C-terminal C2-domain) [Mukai 2003]; phosphorylation of PKN is required for full activation [Mukai 2003]; Rho (small GTPase, binds and activates PKN) [Mukai 2003]
Inhibitors (-) in Asteroidea: PKN possesses an autoinhibitory site at the C-terminal C2 domain, which also binds activating arachidonic acid [Mukai 2003]
Localisation in Asteroidea: cytosol [Mukai 2003]; PKNalpha translocates from the cytosol to the nucleus in response to various stresses, PRK2/PKNgamma/PAK-2 translocates from the cytosol to germinal vesicles during meiotic maturation in oocytes [Mukai 2003]; nucleus [Mukai 2003]
Source tissue in Asteroidea: isozymes show different tissue distribution [Mukai 2003]; oocyte (isozyme PRK2/PKNgamma/PAK-2) [Mukai 2003]
Post-translational modification in Asteroidea: phosphoprotein (phosphorylation is required for full activation) [Mukai 2003]
Subunits in Asteroidea: isozyme structure analysis, PKN kinase contains a catalytic domain homologous to that of protein kinase C, as well as a unique regulatory region containing antiparallel coiled-coil domain, the ACC domain, and an autoinhibitory C2 domain binding activators [Mukai 2003]
Names used in Asteroidea: PKN belongs to the AGC subfamily of protein kinases [Mukai 2003]; PKN [Mukai 2003]

Protein in Gallus gallus: RAF1 (P05625) [Koenen 1988]; BRAF (Q04982) [Calogeraki 1993]; RPS6KA (P18652) [Alcorta 1989]; CSNK1A1 (P67962) [Pulgar 1996]; CSNK2A1 (P21868), P21869 (CSNK2A1 (P21868): alpha-chain; P21869: alphaย-chain) [Maridor 1991]
Substrates and products in Gallus gallus: casein + ATP -> phosphorylated casein + ADP [Maridor 1991]
Subunits in Gallus gallus: x * 73132, calculation from nucleotide sequence [Koenen 1988]
Molecular weight in Gallus gallus: 73132 Da (x * 73132, calculation from nucleotide sequence) [Koenen 1988]; c-Rmil gene encodes two proteins of 94000 Da and 95 000 Da, resulting from an alternative splicing mechanism [Calogeraki 1993]
Names used in Gallus gallus: c-mil protein [Koenen 1988]; MIL proto-oncogene serine/threonine-protein kinase [Koenen 1988]; RMIL serine/threonine-protein kinase [Calogeraki 1993]; ribosomal protein S6 kinase II alpha [Alcorta 1989]; casein kinase I, alpha isoform [Pulgar 1996]; casein kinase II [Maridor 1991]

Protein in Human alphaherpesvirus 3: VZV-32, propagated in MeWo human melanoma cells [Kenyon 2003]
Substrates and products in Human alphaherpesvirus 3: ATP + casein -> ADP + phosphorylated casein [Kenyon 2003]; ATP + IgG2A heavy chain -> ADP + phosphorylated IgG2A heavy chain (substrate protein from mouse) [Kenyon 2003]; ATP + maltose-binding protein -> ADP + phosphorylated maltose-binding protein [Kenyon 2003]; ATP + ORF62 protein -> ADP + ORF62 phosphoprotein (protein substrate from Varicella-Zoster virus, no activity with a truncated ORF62 mutant) [Kenyon 2003]; ATP + ORF63 protein -> ADP + ORF63 phosphoprotein (protein substrate from Varicella-Zoster virus) [Kenyon 2003]; the minimal consensus sequence of ORF47 is S/T-X-D/E-D/E, no activity of ORF47 with glutathione S-transferase, or Varicella-Zoster viral gB protein [Kenyon 2003]
Cofactors in Human alphaherpesvirus 3: ATP [Kenyon 2003]
Activators (+) in Human alphaherpesvirus 3: putrescine (aliphatic, positively charged polyamine, required for in vitro activity of ORF47, polyamine depletion leads to 80% reduced activity) [Kenyon 2003]; spermidine (aliphatic, positively charged polyamine, required for in vitro activity of ORF47, polyamine depletion leads to 80% reduced activity) [Kenyon 2003]; spermine (aliphatic, positively charged polyamine, required for in vitro activity of ORF47, polyamine depletion leads to 80% reduced activity) [Kenyon 2003]
Inhibitors (-) in Human alphaherpesvirus 3: ORF47 kinase is resistant to heparin, host cell pretreatment prior to virus infection with D,L-alpha-difluoromethylornithine reduces intracellular polyamine concentration and thus inhibits the viral enzyme ORF47 [Kenyon 2003]
Names used in Human alphaherpesvirus 3: ORF47 protein [Kenyon 2003]

Protein in Mycobacterium tuberculosis H37Rv: studied in [Gopalaswamy 2004]; pknH (P9WI71) [Molle 2008]; pknA (P9WI83) [Thakur 2008]; pknL (P9WI63) [Canova 2008]; pknE (P9WI77) (gene pknE) [Kumar 2013]; pknG (P9WI73) [Gil 2019]; pknI (P9WI69) [Yan 2017]
Natural substrates and products in Mycobacterium tuberculosis H37Rv: ATP + FHA-domain containing protein GarA -> ADP + phosphorylated FHA-domain containing protein GarA [Gil 2019]; ATP + glutamine synthetase -> ADP + phosphorylated glutamine synthetase [Gil 2019]
Substrates and products in Mycobacterium tuberculosis H37Rv: ATP + EmbR -> ADP + phosphorylated-EmbR (PknH phosphorylates the transcriptional regulator EmbR, but not its homologue EmbR2) [Molle 2008]; ATP + UDP-N-acetylmuramoyl-L-alanine:D-glutamate ligase -> ADP + phosphorylated-UDP-N-acetylmuramoyl-L-alanine:D-glutamate ligase (evidence is provided that mycobacterial mMurD is a substrate of PknA) [Thakur 2008]; ATP + Rv2175 -> ADP + phosphorylated-Rv2175 [Canova 2008]

Protein in Human alphaherpesvirus 1: HSV-1, gene US3 [Mou 2007]
Natural substrates and products in Human alphaherpesvirus 1: ATP + lamin A/C -> ADP + phosphorylated lamin A/C (phosphorylation of host cell lamin by US3 kinase) [Mou 2007]; the enzyme alters localization of lamin A/C in infected cells, recombinantly expressed lamin as GFP-tagged protein in Hep-G2 cells, enzyme inactivation causes capsids to aggregate aberrantly between the inner and outer nuclear membranes within evaginations/extensions of the perinuclear space, overview, US3 kinase activity regulates HSV-1 capsid nuclear regress at least in part by phosphorylation of lamin A/C [Mou 2007]
Substrates and products in Human alphaherpesvirus 1: ATP + lamin A/C -> ADP + phosphorylated lamin A/C (phosphorylation of host cell lamin by US3 kinase at multiple sites in vitro, eventhough lamin A/C contains only one putative consensus sequence) [Mou 2007]
Cofactors in Human alphaherpesvirus 1: ATP [Mou 2007]
Metals and ions in Human alphaherpesvirus 1: Mg2+ [Mou 2007]
Specific activity in Human alphaherpesvirus 1: lamin disassembly assay, overview [Mou 2007]
pH optimum in Human alphaherpesvirus 1: 9 (assay at) [Mou 2007]
Temperature optimum in Human alphaherpesvirus 1: 30 °C (assay at) [Mou 2007]
Cloning in Human alphaherpesvirus 1: expression of GST-tagged enzyme [Mou 2007]
Purification in Human alphaherpesvirus 1: recombinant GST-tagged enzyme by glutathione affinity chromatography [Mou 2007]
Names used in Human alphaherpesvirus 1: US3 kinase [Mou 2007]

Protein in Staphylococcus aureus: studied in [Donat 2009]
Substrates and products in Staphylococcus aureus: ATP + adenylosuccinate synthase -> ADP + phosphorylated adenylosuccinate synthase (PknB specifically phosphorylates adenylosuccinate synthase, phosphorylated adenylosuccinate synthase shows a 1.8fold decrease in enzymatic activity compared to unphosphorylated enzyme) [Donat 2009]; ATP + myelin basic protein -> ADP + phosphorylated myelin basic protein [Donat 2009]
Metals and ions in Staphylococcus aureus: Mg2+ (maximal kinase activity is detected in the presence of up to 5-10 mM Mg2+) [Donat 2009]; Mn2+ (preferred cofactor, maximal kinase activity is detected in the presence of up to 5 mM Mn2+) [Donat 2009]
Inhibitors (-) in Staphylococcus aureus: Mn2+ (10 mM Mn2+ inhibits phosphorylation of myelin basic protein by PknB) [Donat 2009]
Function in Staphylococcus aureus: malfunction (a pknB deletion strain showed 32-fold-higher sensitivity to tunicamycin) [Donat 2009]
Molecular weight in Staphylococcus aureus: 75000 Da (SDS-PAGE) [Donat 2009]
Cloning in Staphylococcus aureus: expressed in Escherichia coli BL21(DE3) cells [Donat 2009]
Purification in Staphylococcus aureus: Ni-TED column chromatography [Donat 2009]
Names used in Staphylococcus aureus: PknB [Donat 2009]; StpK [Donat 2009]

Protein in Toxoplasma gondii: H3K408 [Kato 2016]
Substrates and products in Toxoplasma gondii: ATP + GAP45 protein -> ADP + phosphorylated GAP45 protein (the enzyme phosphorylates GAP45 protein at Ser163 and Ser167) [Kato 2016]; ATP + histone -> ADP + phosphorylated histone [Kato 2016]; the enzyme exhibits calmodulin-independent autophosphorylation and substrate phosphorylation activity [Kato 2016]
Metals and ions in Toxoplasma gondii: Ca2+ is not required for the protein kinase activity [Kato 2016]
Activators (+) in Toxoplasma gondii: calmodulin is not required for the protein kinase activity. Calmodulin antagonists like W-7 or calmidazolium have no effect on enzyme kinase activity [Kato 2016]
Source tissue in Toxoplasma gondii: tachyzoite (the enzyme localizes to the apical ends of extracellular and intracellular tachyzoites) [Kato 2016]
Molecular weight in Toxoplasma gondii: 121000 Da (gel filtration) [Kato 2016]
Cloning in Toxoplasma gondii: expressed in a wheat germ cell-free protein synthesis system [Kato 2016]
Purification in Toxoplasma gondii: glutathione-Sepharose bead chromatography [Kato 2016]
Names used in Toxoplasma gondii: CaMK-related kinase [Kato 2016]; CaMKrk [Kato 2016]

Protein in Candida albicans: SNF1 (P52497) [Petter 1997]; CLA4 (O14427) [Leberer 1997]; CST20 (P0CY23) [Kohler 1996]
Natural substrates and products in Candida albicans: enzyme is essential for the derepression of catabolic repression [Petter 1997]; ATP + protein -> ADP + phosphoprotein (enzyme is required for virulence and hyphal formation of Candida albicans) [Leberer 1997]
Cloning in Candida albicans: expression in Saccharomyces cerevisiae [Leberer 1997]
Names used in Candida albicans: carbon catabolite derepressing protein kinase [Petter 1997]; serine/threonine-protein kinase CLA4 [Leberer 1997]; Ste20p-like protein kinase CaCla4p [Leberer 1997]; serine/threonine-protein kinase STE20 homolog [Kohler 1996]

Protein in Saccharolobus solfataricus P2: ORF sso0469 encodes PK3 [Lower 2004]; SSO0433 (Q97ZY9) [Haile 2011]
Natural substrates and products in Saccharolobus solfataricus P2: ATP + a protein -> ADP + a phosphoprotein [Lower 2004]
Substrates and products in Saccharolobus solfataricus P2: ATP + a protein -> ADP + a phosphoprotein (phosphorylation of exogenous substrates takes place on serine and, occasionally, threonine, but the enzyme displays a strong preference for threonine as the phospho-acceptor amino acid residue, overview, no activity with GTP except for the autophosphorylation reaction in vitro which functions with GTP and also GDP) [Lower 2004]; ATP + bovine serum albumin -> ADP + phosphorylated bovine serum albumin [Lower 2004]; ATP + casein -> ADP + phosphocasein [Lower 2004]; ATP + myelin basic protein -> ADP + phosphorylated myelin basic protein [Lower 2004]; ATP + a protein -> ADP + a phosphoprotein (protein kinase activity, with a noticeable preference for phosphorylating proteins of acidic character. No activity with basic proteins such as histones or myelin basic protein. The protein kinase also can phosphorylate itself on serine and threonine residues. No autophosphorylation of the protein kinase can be detected prior to addition of exogenous substrate proteins. Thr-151 is a site of autophosphorylation, and that autophosphorylation of this residue enhances the catalytic efficiency of the enzyme) [Haile 2011]; ATP + casein -> ADP + phopshorylated cysein [Haile 2011]; ATP + reduced carboxymethylated lysozyme -> ADP + phopshorylated reduced carboxymethylated lysozyme [Haile 2011]

Protein in Plasmodium falciparum: CDPK1 (P62344) [Gardner 1998]; CK1 (O15726) (isolate Dd2) [Barik 1997]
Substrates and products in Plasmodium falciparum: ATP + a protein -> ADP + a phosphoprotein (strong preference for ATP over GTP) [Barik 1997]
Inhibitors (-) in Plasmodium falciparum: CKI-7 [Barik 1997]
Localisation in Plasmodium falciparum: soluble [Barik 1997]
Source tissue in Plasmodium falciparum: schizont (stage-specific expression in the parasite, in the decreasing order: trophozoite, trophozoite in ring form, schizont) [Barik 1997]; trophozoite (stage-specific expression in the parasite, in the decreasing order: trophozoite, trophozoite in ring form, schizont) [Barik 1997]
Names used in Plasmodium falciparum: casein kinase I [Barik 1997]; CK1 [Barik 1997]

Protein in Autographa californica nucleopolyhedrovirus: PK1 (P41415) [Reilly 1994, Ayres 1994, Possee 1991, Mishra 2008]
Substrates and products in Autographa californica nucleopolyhedrovirus: ATP + a protein -> ADP + a phosphoprotein [Reilly 1994, Ayres 1994, Possee 1991]; ATP + late gene expression factor LEF-8 -> ADP + phosphorylated-late gene expression factor LEF-8 [Mishra 2008]
Molecular weight in Autographa californica nucleopolyhedrovirus: 32000 Da (SDS-PAGE) [Mishra 2008]
Purification in Autographa californica nucleopolyhedrovirus: pk-1 is part of a very late gene promoter transcription initiation complex and is isolated from nuclei of Autographa californica multiple nucleopolyhedrovirus (AcMNPV)-infected Sf9 cells by DNA affinity purification [Mishra 2008]
Application in Autographa californica nucleopolyhedrovirus: molecular biology (AcMNPV-pk-1 is a component of the viral very late gene transcription initiation complex) [Mishra 2008]
Names used in Autographa californica nucleopolyhedrovirus: serine/threonine-protein kinase 1 [Reilly 1994, Ayres 1994, Possee 1991]; AcMNPV-pk-1 [Mishra 2008]; serine-threonine kinase pk-1 [Mishra 2008]

References:
[Koenen 1988] Koenen, M.; Sippel, A.E.; Trachmann, C.; Bister, K. Primary structure of the chicken c-mil protein:identification of domains shared with or absent from the retroviral v-mil protein (1988), Oncogene, 2, 179-185.
[Calogeraki 1993] Calogeraki, I.; Barnier, J.V.; Eychene, A.; Felder, M.P.; Calothy, G.; Marx, M. Genomic organization and nucleotide sequence of the coding region of the chicken c-Rmil(B-raf-1) proto-oncogene (1993), Biochem. Biophys. Res. Commun., 193, 1324-1331.
[Alcorta 1989] Alcorta, D.A.; Crews, C.M.; Sweet, L.J.; Bankston, L.; Jones, S.W.; Erikson, R.L. Sequence and expression of chicken and mouse rsk: homologs of Xenopus laevis ribosomal S6 kinase (1989), Mol. Cell. Biol., 9, 3850-3859.
[Gardner 1998] Gardner, M.J.; Tettelin, H.; Carucci, D.J.; Cummings, L.M.; Aravind, L.; et.al. Chromosome 2 sequence of the human malaria parasite Plasmodium falciparum (1998), Science, 282, 1126-1132.
[Kojima 2001a] Kojima, H.; Nemoto, A.; Uemura, T.; Honma, R.; Ogura, M.; Liu, Y. rDrak1, a novel kinase related to apoptosis, is strongly expressed in active osteoclasts and induces apoptosis (2001), J. Biol. Chem., 276, 19238-19243.
[Petter 1997] Petter, R.; Chang, Y.C.; Kwon-Chung, K.J. A gene homologous to Saccharomyces cerevisiae SNF1 appears to be essential for the viability of Candida albicans (1997), Infect. Immun., 65, 4909-4917.
[Barik 1997] Barik, S.; Taylor, R.E.; Chakrabarti, D. Identification, cloning, and mutational analysis of the casein kinase 1 cDNA of the malaria parasite, Plasmodium falciparum. Stage-specific expression of the gene (1997), J. Biol. Chem., 272, 26132-26138.
[Pulgar 1996] Pulgar, V.; Tapia, C.; Vignolo, P.; Santos, J.; Sunkel, C.E.; Allende, C.C.; Allende, J.E. The recombinant alpha isoform of protein kinase CK1 from Xenopus laevis can phosphorylate tyrosine in synthetic substrates (1996), Eur. J. Biochem., 242, 519-528.
[Gupta 1993] Gupta, S.K.; Singh, J.P. PCR cloning and sequence of two cDNAs encoding the alpha and beta subunits of rabbit casein kinase-II (1993), Gene, 124, 287-290.
[Maridor 1991] Maridor, G.; Park, W.; Krek, W.; Nigg, E.A. Casein kinase II. cDNA sequences, developmental expression, and tissue distribution of mRNAs for alpha, alpha', and beta subunits of the chicken enzyme (1991), J. Biol. Chem., 266, 2362-2368.
[Leberer 1997] Leberer, E.; Ziegelbauer, K.; Schmidt, A.; Harcus, D.; Dignard, D.; Ash, J.; Johnson, L.; Thomas, D.Y. Virulence and hyphal formation of Candida albicans require the Ste20p-like protein kinase CaCla4p (1997), Curr. Biol., 7, 539-546.
[Jakobi 1996] Jakobi, R.; Chen, C.J.; Tuazon, P.T.; Traugh, J.A. Molecular cloning and sequencing of the cytostatic G protein-activated protein kinase PAK I (1996), J. Biol. Chem., 271, 6206-6211.
[Kohler 1996] Kohler, J.R.; Fink, G.R. Candida albicans strains heterozygous and homozygous for mutations in mitogen-activated protein kinase signaling components have defects in hyphal development (1996), Proc. Natl. Acad. Sci. USA, 93, 13223-13228.
[Udo 1995] Udo, H.; Munoz-Dorado, J.; Inouye, M.; Inouye, S. Myxococcus xanthus, a gram-negative bacterium, contains a transmembrane protein serine/threonine kinase that blocks the secretion of beta-lactamase by phosphorylation (1995), Genes Dev., 9, 972-983.
[Zhang 1996b] Zhang, W.; Inouye, M.; Inouye, S. Reciprocal regulation of the differentiation of Myxococcus xanthus by Pkn5 and Pkn6, eukaryotic-like Ser/Thr protein kinases (1996), Mol. Microbiol., 20, 435-447.
[Reilly 1994] Reilly, L.M.; Guarino, L.A. The pk-1 gene of Autographa californica multinucleocapsid nuclear polyhedrosis virus encodes a protein kinase (1994), J. Gen. Virol., 75, 2999-3006.
[Ayres 1994] Ayres, M.D.; Howard, S.C.; Kuzio, J.; Lopez-Ferber, M.; Possee, R.D. The complete DNA sequence of Autographa californica nuclear polyhedrosis virus (1994), Virology, 202, 586-605.
[Possee 1991] Possee, R.D.; Sun, T.P.; Howard, S.C.; Ayres, M.D.; Hill-Perkins, M.; Gearing, K.L. Nucleotide sequence of the Autographa californica nuclear polyhedrosis 9.4 kbp EcoRI-I and -R (polyhedrin gene) region (1991), Virology, 185, 229-241.
[Tirard 1978] Tirard, A.; Roques, M. Cyclic AMP-binding proteins and protamine kinases in porcine thyroid cytosol (1978), Biochim. Biophys. Acta, 537, 485-494.
[Zajac 1984] Zajac, J. Purification and some properties of protamine kinase from rabbit brain (1984), Acta Biochim. Pol., 31, 421-430.
[Mukai 2003] Mukai, H. The structure and function of PKN, a protein kinase having a catalytic domain homologous to that of PKC (2003), J. Biochem., 133, 17-27.
[Kenyon 2003] Kenyon, T.K.; Homan, E.; Storlie, J.; Ikoma, M.; Grose, C. Comparison of varicella-zoster virus ORF47 protein kinase and casein kinase II and their substrates (2003), J. Med. Virol., 70 Suppl 1, S95-102.
[Gopalaswamy 2004] Gopalaswamy, R.; Narayanan, P.R.; Narayanan, S. Cloning, overexpression, and characterization of a serine/threonine protein kinase pknI from Mycobacterium tuberculosis H37Rv (2004), Protein Expr. Purif., 36, 82-89.
[Mou 2007] Mou, F.; Forest, T.; Baines, J.D. US3 of herpes simplex virus type 1 encodes a promiscuous protein kinase that phosphorylates and alters localization of lamin A/C in infected cells (2007), J. Virol., 81, 6459-6470.
[Lower 2004] Lower, B.H.; Potters, M.B.; Kennelly, P.J. A phosphoprotein from the archaeon Sulfolobus solfataricus with protein-serine/threonine kinase activity (2004), J. Bacteriol., 186, 463-472.
[Molle 2008] Molle, V.; Reynolds, R.C.; Alderwick, L.J.; Besra, G.S.; Cozzone, A.J.; Fuetterer, K.; Kremer, L. EmbR2, a structural homologue of EmbR, inhibits the Mycobacterium tuberculosis kinase/substrate pair PknH/EmbR (2008), Biochem. J., 410, 309-317.
[Thakur 2008] Thakur, M.; Chakraborti, P.K. Ability of PknA, a mycobacterial eukaryotic-type serine/threonine kinase, to transphosphorylate MurD, a ligase involved in the process of peptidoglycan biosynthesis (2008), Biochem. J., 415, 27-33.
[Purcarea 2008] Purcarea, C.; Fernando, R.; Evans, H.G.; Evans, D.R. The sole serine/threonine protein kinase and its cognate phosphatase from Aquifex aeolicus targets pyrimidine biosynthesis (2008), Mol. Cell. Biochem., 311, 199-213.
[Canova 2008] Canova, M.J.; Veyron-Churlet, R.; Zanella-Cleon, I.; Cohen-Gonsaud, M.; Cozzone, A.J.; Becchi, M.; Kremer, L.; Molle, V. The Mycobacterium tuberculosis serine/threonine kinase PknL phosphorylates Rv2175c: mass spectrometric profiling of the activation loop phosphorylation sites and their role in the recruitment of Rv2175c (2008), Proteomics, 8, 521-533.
[Mishra 2008] Mishra, G.; Chadha, P.; Chaudhury, I.; Das, R.H. Inhibition of Autographa californica nucleopolyhedrovirus (AcNPV) polyhedrin gene expression by DNAzyme knockout of its serine/threonine kinase (pk1) gene (2008), Virus Res., 135, 197-201.
[Donat 2009] Donat, S.; Streker, K.; Schirmeister, T.; Rakette, S.; Stehle, T.; Liebeke, M.; Lalk, M.; Ohlsen, K. Transcriptome and functional analysis of the eukaryotic-type serine/threonine kinase PknB in Staphylococcus aureus (2009), J. Bacteriol., 191, 4056-4069.
[Kumar 2013] Kumar, D.; Palaniyandi, K.; Challu, V.; Kumar, P.; Narayanan, S. PknE, a serine/threonine protein kinase from Mycobacterium tuberculosis has a role in adaptive responses (2013), Arch. Microbiol., 195, 75-80.
[Lima 2011] Lima, A.; Duran, R.; Schujman, G.; Marchissio, M.; Portela, M.; Obal, G.; Pritsch, O.; de Mendoza, D.; Cervenansky, C. Serine/threonine protein kinase PrkA of the human pathogen Listeria monocytogenes: Biochemical characterization and identification of interacting partners through proteomic approaches (2011), J. Proteomics, 74, 1720-1734.
[Haile 2011] Haile, J.D.; Kennelly, P.J. The activity of an ancient atypical protein kinase is stimulated by ADP-ribose in vitro (2011), Arch. Biochem. Biophys., 511, 56-63.
[Chen 2018] Chen, X.; Guo, Y.; Jia, G.; Zhao, H.; Liu, G.; Huang, Z. Arginine promotes slow myosin heavy chain expression via Akirin2 and the AMP-activated protein kinase signaling pathway in porcine skeletal muscle satellite cells (2018), J. Agric. Food Chem., 66, 4734-4740 .
[Gil 2019] Gil, M.; Lima, A.; Rivera, B.; Rossello, J.; Urdániz, E.; Cascioferro, A.; Carrión, F.; Wehenkel, A.; Bellinzoni, M.; Batthyány, C.; Pritsch, O.; Denicola, A.; Alvarez, M.; Carvalho, P.; Lisa, M.; Brosch, R.; Piuri, M.; Alzari, P.; Durán, R. New substrates and interactors of the mycobacterial serine/threonine protein kinase PknG identified by a tailored interactomic approach (2019), J. Proteomics, 192, 321-333 .
[Kato 2016] Kato, K.; Sugi, T.; Takemae, H.; Takano, R.; Gong, H.; Ishiwa, A.; Horimoto, T.; Akashi, H. Characterization of a Toxoplasma gondii calcium calmodulin-dependent protein kinase homolog (2016), Parasit. Vectors, 9, 405 .
[Yan 2017] Yan, Q.; Jiang, D.; Qian, L.; Zhang, Q.; Zhang, W.; Zhou, W.; Mi, K.; Guddat, L.; Yang, H.; Rao, Z. Structural insight into the activation of PknI kinase from M. tuberculosis via dimerization of the extracellular sensor domain (2017), Structure, 25, 1286-1294.e4 .